ethanol degradation IV

Organisms with evidence: Populus trichocarpa
Source: PlantCyc 17.0

Reaction steps:
1. ethanol + hydrogen peroxide => 2 H2O + acetaldehyde (EC 1.11.1.6; RXN66-1)
   no enzyme is linked to this step in the database
2. acetaldehyde + H2O + NAD+ => acetate + NADH + 2 H+ (EC 1.2.1.3; RXN66-3)
   enzyme: acetaldehyde dehydrogenase [Arabidopsis thaliana], encoded by AT3G48000; evidence: PMID 19320993. Note: This enzyme is predicted to act as the primary acetaldehyde dehydrogenase required for oxidative ethanol degradation in Arabidopsis plants. Mutations in this enzyme reduce the incorporation of radio- labeled ethanol into lipids, suggesting that the "pyruvate dehydrogenase bypass" is disrupted by the loss of this gene's activity.
3. coenzyme A + acetate + ATP <=> acetyl-CoA + pyrophosphate + AMP (EC 6.2.1.1; ACETATE--COA-LIGASE-RXN)
   enzyme: acetate-CoA ligase [Arabidopsis thaliana], encoded by AT3G16910
   enzyme: acetate-CoA ligase [Arabidopsis thaliana], encoded by AT5G36880; located in plastid; evidence: PMID 10859180, 18552233. Note: This enzyme plays a role in converting acetate to acetyl-coA in the plastids. It does not appear to be a major contributor to fatty acid biosynthesis based on mutant phenotypes. The enzyme seems to act as a monomer and may play an important role in preventing the toxic accumulation of fermentation products including acetaldehyde, acetate, and ethanol. It participates in the pyruvate dehydrogenase bypass pathway.

Genes (3): AT3G48000, AT3G16910, AT5G36880

Identifier: PWY66-162
Pathway class: Ethanol Degradation
References: PMID 7907845, 16667285, 19850038, 12231807, 15533942, 12223654

Summary:
There is no evidence for this complete pathway functioning in Arabidopsis thaliana, but there is experimental support for the presence of an active acetate-CoA ligase [PMID 15533942]. Further work will be required to determine whether this complete pathway exists and whether it is related to recovery from anoxia and/or the glyoxylate cycle. There is evidence in bell pepper that ethanol is converted to acetaldehyde following a release from anoxic conditions, and a catalase-dependent conversion is proposed [PMID 12223654]. Although another enzyme,alcohol dehydrogenase (ADH), can perform this same reaction (see ethanol degradation II), ADH uses NAD+, and the levels of this co-factor are likely to be low under anoxic conditions. Therefore, catalase is proposed to account for the rapid generation of acetaldehyde seen upon release from anoxic conditions [PMID 12223654]. But, there is no suggestion that this acetaldehyde is subsequently used to produce acetyl-coA. However, in Arabidopsis, there is evidence that an enzyme capable of activating acetate to acetyl-coA is present [PMID 15533942]. Although this enzyme appears to localize to the peroxisome, fractionation experiments suggest the presence of additional acetate-coA ligase activity in the cytoplasm. The peroxisomally-localized enzyme may provide acetyl-coA for the glyoxylate cycle [PMID 15533942]. In rice, a gene homologue to a betaine aldehyde dehydrogenase (BADH; EC 1.2.1.8) codifies for a protein (OsBADH1) that was found to be in the peroxisome and that oxidizes acetaldehyde efficiently. Thus, the acetaldehyde, which is converted from ethanol by catalases, would be oxidized by OsBADH1 into acetate in the peroxisome. Acetate, in turn, could be converted to acetyl-CoA by peroxisomal Acetyl-CoA synthetases, providing substrate for the glyoxylate cycle [PMID 19850038].
